Myo-inositol degradation into acetyl-CoA in Listeria monocytogenes serotype 4b (strain F2365)

Class: Polyol metabolism

Sub-pathway: acetyl-CoA from myo-inositol
Step 3 of 7: 3D-(3,5/4)-trihydroxycyclohexane-1,2-dione hydrolase, gene iolD (LMOf2365_0398), UniProt Q723S8, EC 3.7.1.22
  3D-3,5/4-trihydroxycyclohexane-1,2-dione + H2O = 5-deoxy-D-glucuronate + H(+) [RHEA:25836]
  Cofactors: Mg(2+), thiamine diphosphate
  Evidence for the pathway: by sequence model
Step 4 of 7: 5-deoxy-glucuronate isomerase, gene iolB (LMOf2365_0396), UniProt Q723T0, EC 5.3.1.30
  5-deoxy-D-glucuronate = 5-dehydro-2-deoxy-D-gluconate [RHEA:25840]
  Evidence for the pathway: by sequence model
Step 5 of 7: 5-dehydro-2-deoxygluconokinase, gene iolC (LMOf2365_0397), UniProt Q723S9, EC 2.7.1.92
  5-dehydro-2-deoxy-D-gluconate + ATP = 6-phospho-5-dehydro-2-deoxy-D-gluconate + ADP + H(+) [RHEA:13497]
  Function: Catalyzes the phosphorylation of 5-dehydro-2-deoxy-D-gluconate (2-deoxy-5-keto-D-gluconate or DKG) to 6-phospho-5-dehydro-2-deoxy-D-gluconate (DKGP).
  Evidence for the pathway: by sequence model
Step 7 of 7: Malonate-semialdehyde dehydrogenase, gene iolA (LMOf2365_0395), UniProt Q723T1, EC 1.2.1.27
  3-oxopropanoate + NAD(+) + CoA + H2O => hydrogencarbonate + acetyl-CoA + NADH + H(+) [RHEA:76615]
  2-methyl-3-oxopropanoate + NAD(+) + CoA + H2O => propanoyl-CoA + hydrogencarbonate + NADH + H(+) [RHEA:20804]
  Function: Catalyzes the oxidation of malonate semialdehyde (MSA) and methylmalonate semialdehyde (MMSA) into acetyl-CoA and propanoyl-CoA, respectively. Is involved in a myo-inositol catabolic pathway. Bicarbonate, and not CO2, is the end-product of the enzymatic reaction.
  Evidence for the pathway: by sequence model
